UMP biosynthesis via de novo pathway in Komagataella pastoris (Yeast) (Pichia pastoris)

Class: Pyrimidine metabolism

Sub-pathway: UMP from orotate
Step 2 of 2: Orotidine 5'-phosphate decarboxylase, gene URA3, UniProt Q9C1J2, EC 4.1.1.23
  orotidine 5'-phosphate + H(+) = UMP + CO2 [RHEA:11596]
